Organism: Homo sapiens
Source: DisGeNet, disease

Members (2):
- POLR1A, TXNL4A

Category: Burn-Mckeown syndrome